3,5-dibromo-2-(2,4-dibromophenoxy)phenol
Homo sapiens, Comparative Toxicogenomics Database, MeSH C085794

3,5-dibromo-2-(2,4-dibromophenoxy)phenol analog binds to protein:
- SERPINA7, TTR (PMID 20804816)

Interactions in context:
- [3,5-dibromo-2-(2,4-dibromophenoxy)phenol co-treated with 2,4,2',4'-tetrachlorobiphenyl] inhibits the reaction [Acetylcholine results in increased activity of [CHRNA4 protein binds to CHRNB2 protein]] (PMID 20861069)
- 3,5-dibromo-2-(2,4-dibromophenoxy)phenol inhibits the reaction [Acetylcholine results in increased activity of [CHRNA4 protein binds to CHRNB2 protein]] (PMID 20861069)
- 2,4,2',4'-tetrachlorobiphenyl promotes the reaction [3,5-dibromo-2-(2,4-dibromophenoxy)phenol results in increased activity of [GABRA1 protein binds to GABRB2 protein binds to GABRG2 protein]] (PMID 20861069)
- [3,5-dibromo-2-(2,4-dibromophenoxy)phenol co-treated with 2,4,2',4'-tetrachlorobiphenyl] promotes the reaction [gamma-Aminobutyric Acid results in increased activity of [GABRA1 protein binds to GABRB2 protein binds to GABRG2 protein]] (PMID 20861069)
- 3,5-dibromo-2-(2,4-dibromophenoxy)phenol promotes the reaction [2,4,2',4'-tetrachlorobiphenyl results in increased activity of [GABRA1 protein binds to GABRB2 protein binds to GABRG2 protein]] (PMID 20861069)
- 3,5-dibromo-2-(2,4-dibromophenoxy)phenol promotes the reaction [gamma-Aminobutyric Acid results in increased activity of [GABRA1 protein binds to GABRB2 protein binds to GABRG2 protein]] (PMID 20861069)
- 3,5-dibromo-2-(2,4-dibromophenoxy)phenol results in increased activity of [GABRA1 protein binds to GABRB2 protein binds to GABRG2 protein] (PMID 20861069)
